Oxaliplatin-interacting gastric cancer dysregulated genes
In silico prediction of paradoxical effect for oxaliplatin in gastric cancer patients based on their transcriptomic profile. Fatemeh Khara, et al. Res Pharm Sci. 2025 Aug;20(4). PMC12419565, F5

Pathway analysis of oxaliplatin-interacting gastric cancer dysregulated genes. This figure displays the outcomes of a pathway enrichment analysis for genes that interact with oxaliplatin and are dysregulated in gastric cancer compared to normal tissue as a result of their interaction with oxaliplatin. The list of pathways was extracted from the KEGG, Reactome, and WikiPathways databases

Automatic matches of the figure's words to Homo sapiens gene names (unchecked): FLT3, MDM2, TYMP, TYMS, DPYD, NTRK2, FYN, RAC1, MYC, EGFR, BDNF, CDH2, AHR, KLF6, PPARG, JUN, FST, PLAU, FGFR2, SERPINB2
